guca1e (ZFIN:ZDB-GENE-040426-1577)
GO-CAM causal activity model. Organism: Danio rerio.

Annotated activities:
- guca1ab.1 has calcium ion binding [PMID 21829700]
- guca1ab.1 has calcium sensitive guanylate cyclase activator activity [PMID 21829700]
- guca1ab.1 has ferrous iron binding [PMID 29172459]
- guca1ab.1 has guanylate cyclase activator activity [PMID 15486694]
- guca1ab.1 has identical protein binding; input guca1ab.1 [PMID 29172459]